1,4-dihydroxy-2-naphthoate biosynthesis in Chloroflexus aurantiacus (strain ATCC 29366 / DSM 635 / J-10-fl)

Class: Quinol/quinone metabolism

Sub-pathway: 1,4-dihydroxy-2-naphthoate from chorismate
Step 2 of 7: 2-succinyl-5-enolpyruvyl-6-hydroxy-3-cyclohexene-1-carboxylate synthase, gene menD (Caur_3655), UniProt A9WB45, EC 2.2.1.9
  isochorismate + 2-oxoglutarate + H(+) = 5-enolpyruvoyl-6-hydroxy-2-succinyl-cyclohex-3-ene-1-carboxylate + CO2 [RHEA:25593]
  Cofactors: Mg(2+), Mn(2+), thiamine diphosphate
  Function: Catalyzes the thiamine diphosphate-dependent decarboxylation of 2-oxoglutarate and the subsequent addition of the resulting succinic semialdehyde-thiamine pyrophosphate anion to isochorismate to yield 2-succinyl-5-enolpyruvyl-6-hydroxy-3-cyclohexene-1-carboxylate (SEPHCHC).
  Evidence for the pathway: by sequence model
